Pathway: tetrahydrofolate interconversion
Organism: Wolinella succinogenes (strain ATCC 29543 / DSM 1740 / CCUG 13145 / JCM 31913 / LMG 7466 / NCTC 11488 / FDC 602W) (Vibrio succinogenes)

Class: One-carbon metabolism

Member: Bifunctional protein FolD, gene folD (WS1345), UniProt Q7M8X1, EC 1.5.1.5, 3.5.4.9
  (6R)-5,10-methylene-5,6,7,8-tetrahydrofolate + NADP(+) = (6R)-5,10-methenyltetrahydrofolate + NADPH [RHEA:22812]
  (6R)-5,10-methenyltetrahydrofolate + H2O = (6R)-10-formyltetrahydrofolate + H(+) [RHEA:23700]
  Function: Catalyzes the oxidation of 5,10-methylenetetrahydrofolate to 5,10-methenyltetrahydrofolate and then the hydrolysis of 5,10-methenyltetrahydrofolate to 10-formyltetrahydrofolate.
  Evidence for the pathway: by sequence model
Member: Serine hydroxymethyltransferase, gene glyA (WS0085), UniProt Q7MAR0, EC 2.1.2.1
  (6R)-5,10-methylene-5,6,7,8-tetrahydrofolate + glycine + H2O = (6S)-5,6,7,8-tetrahydrofolate + L-serine [RHEA:15481]
  Cofactors: pyridoxal 5'-phosphate
  Location: Cytoplasm
  Function: Catalyzes the reversible interconversion of serine and glycine with tetrahydrofolate (THF) serving as the one-carbon carrier. This reaction serves as the major source of one-carbon groups required for the biosynthesis of purines, thymidylate, methionine, and other important biomolecules. Also exhibits THF-independent aldolase activity toward beta-hydroxyamino acids, producing glycine and aldehydes, via a retro-aldol mechanism.
  Evidence for the pathway: by sequence model
